SynGO synapse annotation of Rps2
GO-CAM causal activity model. Organism: Mus musculus.
Rationale: The supplemental table S1 contains proteins identified in the PSD preparation (Synaptic junctional protein preparation). For proteins coming from datasets derived from PSD (detergent-resistant synaptic junctions) preparations without defined selection / enrichment of the pre- or postsynaptic compartment we cannot assign these proteins to excitatory and/or inhibitory nor to the presynapse or / and postsynapse without further information.. Experimental description: Briefly adult mouse brains (2-16 months, 20 animals, 10 g wet weight) were homogenized ... p. 915
Gene products: Rps2

Annotated activities:
1. activity of Rps2 [cell fractionation, mass spectrometry: PMID 16452087]
   occurs in: synapse (part of brain) [PMID 16452087]